# ATG2-ATG18 complex
Organism: Saccharomyces cerevisiae S288C
Complex Portal accession: CPX-361

Essential for autophagy during nutrient deprivation, a catabolic process that sequesters undesired cellular material into autophagosomes for delivery to lysosomes for degradation. Contributes to nutrition homeostasis and damage control in eukaryotic cells. Functions at a late step of autophagosome formation for efficient completion of sequestration, probably through facilitating recruitment of ATG8-phosphatidylethanolamine (PE) to the preautophagosomal structure (PAS) and/or its protection from deconjugation by ATG4.

Properties: The Atg2-binding site of Atg18 is located in a stretch of amino acids connecting beta-sheets between WD repeats 2 and 3 of the beta-propeller.

Gene Ontology: autophagosome assembly (GO:0000045); protein-containing complex (GO:0032991); macroautophagy (GO:0016236); phosphatidylethanolamine binding (GO:0008429); pre-autophagosomal structure membrane (GO:0034045)

Components:
- ATG18 (Autophagy-related protein 18, UniProt P43601)
- ATG2 (Autophagy-related protein 2, UniProt P53855)

Evidence: physical interaction evidence used in manual assertion (ECO:0000353); intact:EBI-11685324
References: PMID 25747593, PMID 21801009